3-(3'-Methylthio)propylmalate (cpd17405) in ModelSEED biochemistry

formula C8H12O5S, charge -2; SMILES CSCCCC(C(=O)[O-])C(O)C(=O)[O-]; InChIKey SQXVIIOPMYSNCP-UHFFFAOYSA-L

Synonyms: 2-hydroxy-3-[3-(methylsulfanyl)propyl]butanedioate; 3-(3'-Methylthio)propylmalic acid; 3-(3'-methylthio)propylmalic acid; 3-(3-methylsulfanyl)propylmalate; 3-[(3'-methylsulfanyl)propyl]malate; 3-[(3'-methylthio)propyl]malate; 3-[(3'-methylthio)propyl]malic acid

KEGG C17215; MetaCyc CPDQT-36; ChEBI 133501

Formed in:
- 2-(3'-Methylthio)propylmalate <=> 3-(3'-Methylthio)propylmalate (rxn14248, EC 5.4.4.-)
- H2O + 2-[(2'-methylsulfanyl)propyl]maleate <=> 3-(3'-Methylthio)propylmalate (rxn43599)
Consumed in:
- 3-(3'-Methylthio)propylmalate => CO2 + H+ + 2-Oxo-6-methylthiohexanoic acid (rxn14182, EC 1.1.1.-)
- NAD + 3-(3'-Methylthio)propylmalate <=> NADH + CO2 + 2-Oxo-6-methylthiohexanoic acid (rxn45484)
- NAD + 3-(3'-Methylthio)propylmalate <=> NADH + H+ + 3-carboxy-6-(methylsulfanyl)-2-oxohexanoate (rxn47128)